Relations of Homo sapiens SLC2A9 in Recon X, through Pathway Commons
Pathway Commons derived these pairs by rule from the database's reactions. Any PMIDs belong to those reactions, and may not test the pair.

SLC2A9 catalyses a step that follows the step catalysed by AMY1A [PMID 385176, 890964, 1701966, 2182619, 2656669, 3103217 and 26 more]; AMY1B [PMID 385176, 890964, 1701966, 2182619, 2656669, 3103217 and 26 more]; AMY1C [PMID 385176, 890964, 1701966, 2182619, 2656669, 3103217 and 26 more]; AMY2A [PMID 385176, 890964, 1701966, 2182619, 2656669, 3103217 and 26 more]; AMY2B [PMID 385176, 890964, 1701966, 2182619, 2656669, 3103217 and 26 more]; FASN [PMID 1701966, 2182619, 2656669, 3103217, 3109378, 3170580 and 24 more]; GANC [PMID 1701966, 2182619, 2656669, 3103217, 3170580, 3399500 and 25 more]; GBA1 [PMID 1701966, 2182619, 2656669, 3103217, 3170580, 3399500 and 24 more]; LCT [PMID 1701966, 2182619, 2656669, 3103217, 3170580, 3399500 and 24 more]; LYZL1 [PMID 385176, 890964, 1701966, 2182619, 2656669, 3103217 and 26 more]; MGAM [PMID 1560017, 1701966, 2182619, 2656669, 3103217, 3143729 and 25 more]; PGGHG [PMID 1701966, 2182619, 2656669, 3103217, 3170580, 3399500 and 23 more]; PYGB [PMID 1701966, 2182619, 2656669, 3103217, 3170580, 3346228 and 24 more]; PYGL [PMID 1701966, 2182619, 2656669, 3103217, 3170580, 3346228 and 24 more]; PYGM [PMID 1701966, 2182619, 2656669, 3103217, 3170580, 3346228 and 24 more]; SI [PMID 1560017, 1701966, 2182619, 2656669, 3103217, 3143729 and 25 more]; SLC2A1 [PMID 1701966, 2182619, 2656669, 3103217, 3170580, 3399500 and 24 more]; SLC3A1 [PMID 1701966, 2182619, 2656669, 3103217, 3170580, 3399500 and 23 more]; SLC3A2 [PMID 1701966, 2182619, 2656669, 3103217, 3170580, 3399500 and 23 more]; SLC5A1 [PMID 1701966, 2182619, 2656669, 3103217, 3170580, 3399500 and 25 more]; SLC5A10 [PMID 1372904, 1415574, 1701966, 2182619, 2656669, 3103217 and 32 more]; SLC5A12 [PMID 1372904, 1415574, 1701966, 2182619, 2656669, 3103217 and 32 more]; SLC5A2 [PMID 1372904, 1415574, 1701966, 2182619, 2656669, 3103217 and 32 more]; SLC5A3 [PMID 1372904, 1415574, 1701966, 2182619, 2656669, 3103217 and 32 more]; SLC5A9 [PMID 1372904, 1415574, 1701966, 2182619, 2656669, 3103217 and 32 more].
SLC2A9 catalyses a step that follows the step catalysed by SLC7A9 [PMID 1701966, 2182619, 2656669, 3103217, 3170580, 3399500 and 23 more]; TREH [PMID 1701966, 2182619, 2656669, 3103217, 3170580, 3399500 and 25 more].
SLC2A9 catalyses a step that precedes the step catalysed by ACO1 [PMID 1701966, 2182619, 2656669, 3103217, 3170580, 3399500 and 27 more]; ACO2 [PMID 1701966, 2182619, 2656669, 3103217, 3170580, 3399500 and 27 more]; ACSL1 [PMID 1701966, 2182619, 2656669, 3103217, 3170580, 3399500 and 27 more]; ACSL3 [PMID 1701966, 2182619, 2656669, 3103217, 3170580, 3399500 and 27 more]; ACSL4 [PMID 1701966, 2182619, 2656669, 3103217, 3170580, 3399500 and 27 more]; ACSL5 [PMID 1701966, 2182619, 2656669, 3103217, 3170580, 3399500 and 27 more]; AKR1A1 [PMID 1701966, 2182619, 2656669, 3103217, 3170580, 3399500 and 25 more]; AKR1B1 [PMID 1701966, 2182619, 2656669, 3103217, 3170580, 3399500 and 25 more]; AKR7A2 [PMID 1701966, 2182619, 2656669, 3103217, 3170580, 3399500 and 25 more]; AMY1A [PMID 385176, 890964, 1701966, 2182619, 2656669, 3103217 and 26 more]; AMY1B [PMID 385176, 890964, 1701966, 2182619, 2656669, 3103217 and 26 more]; AMY1C [PMID 385176, 890964, 1701966, 2182619, 2656669, 3103217 and 26 more]; AMY2A [PMID 385176, 890964, 1701966, 2182619, 2656669, 3103217 and 26 more]; AMY2B [PMID 385176, 890964, 1701966, 2182619, 2656669, 3103217 and 26 more]; FASN [PMID 1701966, 2182619, 2656669, 3103217, 3109378, 3170580 and 24 more]; HK1 [PMID 1701966, 2182619, 2656669, 3103217, 3170580, 3399500 and 23 more]; HK2 [PMID 1701966, 2182619, 2656669, 3103217, 3170580, 3399500 and 23 more]; HK3 [PMID 1701966, 2182619, 2656669, 3103217, 3170580, 3399500 and 23 more]; HKDC1 [PMID 1701966, 2182619, 2656669, 3103217, 3170580, 3399500 and 23 more]; LYZL1 [PMID 385176, 890964, 1701966, 2182619, 2656669, 3103217 and 26 more]; SLC27A2 [PMID 1701966, 2182619, 2656669, 3103217, 3170580, 3399500 and 27 more]; SLC2A1 [PMID 1701966, 2182619, 2656669, 3103217, 3170580, 3399500 and 24 more]; SLC5A1 [PMID 1701966, 2182619, 2656669, 3103217, 3170580, 3399500 and 25 more]; SLC5A10 [PMID 1372904, 1415574, 1701966, 2182619, 2656669, 3103217 and 32 more]; SLC5A12 [PMID 1372904, 1415574, 1701966, 2182619, 2656669, 3103217 and 32 more].
SLC2A9 catalyses a step that precedes the step catalysed by SLC5A2 [PMID 1372904, 1415574, 1701966, 2182619, 2656669, 3103217 and 32 more]; SLC5A3 [PMID 1372904, 1415574, 1701966, 2182619, 2656669, 3103217 and 32 more]; SLC5A9 [PMID 1372904, 1415574, 1701966, 2182619, 2656669, 3103217 and 32 more].
SLC2A9 controls transport of the chemical D-glucopyranose [PMID 1701966, 2182619, 2656669, 3103217, 3170580, 3399500 and 23 more].